Curated chemical-gene interactions, Comparative Toxicogenomics Database
Organism: Oryctolagus cuniculus

The compound results in increased phosphorylation of protein:
- EIF2S1 (PMID 25268112)

Effects on cell and tissue processes:
- [the compound results in increased phosphorylation of EIF2S1 protein] which results in increased negative regulation of cap-dependent translational initiation, in Reticulocytes, Cell-Free System (PMID 25268112)
- [the compound results in increased phosphorylation of EIF2S1 protein] which results in increased negative regulation of viral translation, in Reticulocytes, Cell-Free System (PMID 25268112)

Compound: Poly I-C (MeSH D011070)
